Pathway: riboflavin biosynthesis
Organism: Bacillus cereus (strain G9842)

Class: Cofactor biosynthesis

Sub-pathway: 2-hydroxy-3-oxobutyl phosphate from D-ribulose 5-phosphate
Step 1 of 1: Riboflavin biosynthesis protein RibBA, gene ribBA (BCG9842_B1015), UniProt B7IWM5, EC 4.1.99.12, 3.5.4.25
  D-ribulose 5-phosphate = (2S)-2-hydroxy-3-oxobutyl phosphate + formate + H(+) [RHEA:18457]
  GTP + 4 H2O = 2,5-diamino-6-hydroxy-4-(5-phosphoribosylamino)-pyrimidine + formate + 2 phosphate + 3 H(+) [RHEA:23704]
  Cofactors: Mg(2+), Mn(2+), Zn(2+)
  Function: Catalyzes the conversion of D-ribulose 5-phosphate to formate and 3,4-dihydroxy-2-butanone 4-phosphate.
  Function: Catalyzes the conversion of GTP to 2,5-diamino-6-ribosylamino-4(3H)-pyrimidinone 5'-phosphate (DARP), formate and pyrophosphate.
  Evidence for the pathway: by sequence model

Sub-pathway: 5-amino-6-(D-ribitylamino)uracil from GTP
Step 1 of 4: Riboflavin biosynthesis protein RibBA, gene ribBA (BCG9842_B1015), UniProt B7IWM5, EC 4.1.99.12, 3.5.4.25
  D-ribulose 5-phosphate = (2S)-2-hydroxy-3-oxobutyl phosphate + formate + H(+) [RHEA:18457]
  GTP + 4 H2O = 2,5-diamino-6-hydroxy-4-(5-phosphoribosylamino)-pyrimidine + formate + 2 phosphate + 3 H(+) [RHEA:23704]
  Cofactors: Mg(2+), Mn(2+), Zn(2+)
  Evidence for the pathway: by sequence model

Sub-pathway: riboflavin from 2-hydroxy-3-oxobutyl phosphate and 5-amino-6-(D-ribitylamino)uracil
Step 1 of 2: 6,7-dimethyl-8-ribityllumazine synthase, gene ribH (BCG9842_B1014), UniProt B7IWM6, EC 2.5.1.78
  (2S)-2-hydroxy-3-oxobutyl phosphate + 5-amino-6-(D-ribitylamino)uracil = 6,7-dimethyl-8-(1-D-ribityl)lumazine + phosphate + 2 H2O + H(+) [RHEA:26152]
  Evidence for the pathway: by sequence model
